Transcription factor: TP53 (tumor protein p53)
Species: Homo sapiens
Database: HTRIdb
Content: experimentally verified transcription factor binding to human genes, grouped by technique and paper

Chromatin Immunoprecipitation coupled with microarray, PMID 18922183 (110):
- IDI1 (isopentenyl-diphosphate delta isomerase 1)
- GNGT2 (G protein subunit gamma transducin 2)
- TNS1 (tensin 1)
- SLCO1A2 (solute carrier organic anion transporter family member 1A2)
- NRXN2 (neurexin 2)
- DENR (density regulated re-initiation and release factor)
- SMARCA2 (SWI/SNF related BAF chromatin remodeling complex subunit ATPase 2)
- MAP1A (microtubule associated protein 1A)
- HAT1 (histone acetyltransferase 1)
- GPR20 (G protein-coupled receptor 20)
- FRA3D (fragile site, aphidicolin type, common, fra(3)(q25))
- GAS7 (growth arrest specific 7)
- MTRR (5-methyltetrahydrofolate-homocysteine methyltransferase reductase)
- RAD9A (RAD9 checkpoint clamp component A)
- SSNA1 (SS nuclear autoantigen 1)
- NOXA1 (NADPH oxidase activator 1)
- SYN1 (synapsin I)
- MLF1 (myeloid leukemia factor 1)
- ADH6 (alcohol dehydrogenase 6 (class V))
- KLRA1P (killer cell lectin like receptor A1, pseudogene)
- SKI (SKI proto-oncogene)
- SDC1 (syndecan 1)
- NRCAM (neuronal cell adhesion molecule)
- TNC (tenascin C)
- MS4A3 (membrane spanning 4-domains A3)
- E11S (ECHO virus (serotypes 4, 6, 11, 19) sensitivity)
- BCL7A (BAF chromatin remodeling complex subunit BCL7A)
- RAD52 (RAD52 DNA repair protein)
- NPRL3 (NPR3 like, GATOR1 complex subunit)
- FIM3 (Friend-murine leukemia virus integration site 3 homolog)
- CACNA1D (calcium voltage-gated channel subunit alpha1 D)
- INHBC (inhibin subunit beta C)
- IL32 (interleukin 32)
- LIPE (lipase E, hormone sensitive type)
- SYT4 (synaptotagmin 4)
- IGLC4 (immunoglobulin lambda constant 4 (pseudogene))
- RPL4 (ribosomal protein L4)
- 4420
- GPR75 (G protein-coupled receptor 75)
- BAK1P1 (BCL2 antagonist/killer 1 pseudogene 1)
- FILIP1L (filamin A interacting protein 1 like)
- ZNF75BP (zinc finger protein 75B, pseudogene)
- MLX (MAX dimerization protein MLX)
- EFNA2 (ephrin A2)
- NMU (neuromedin U)
- TKTL1 (transketolase like 1)
- CXCR1 (C-X-C motif chemokine receptor 1)
- ACTG1P3 (actin gamma 1 pseudogene 3)
- OFC1 (orofacial cleft 1)
- SLC31A2 (solute carrier family 31 member 2)
- CENPB (centromere protein B)
- TNFSF13B (TNF superfamily member 13b)
- AP1G2 (adaptor related protein complex 1 subunit gamma 2)
- BMS1 (BMS1 ribosome biogenesis factor)
- PIN1 (peptidylprolyl cis/trans isomerase, NIMA-interacting 1)
- CDK14 (cyclin dependent kinase 14)
- TRAF3IP2 (TRAF3 interacting protein 2)
- TTC1 (tetratricopeptide repeat domain 1)
- TSPAN6 (tetraspanin 6)
- NNAT (neuronatin)
- NPAS2 (neuronal PAS domain protein 2)
- ART1 (ADP-ribosyltransferase 1)
- ENPEP (glutamyl aminopeptidase)
- USP15 (ubiquitin specific peptidase 15)
- DLG1 (discs large MAGUK scaffold protein 1)
- KCND2 (potassium voltage-gated channel subfamily D member 2)
- SCG2 (secretogranin II)
- RGS14 (regulator of G protein signaling 14)
- UCHL3 (ubiquitin C-terminal hydrolase L3)
- EHMT2 (euchromatic histone lysine methyltransferase 2)
- TPM1 (tropomyosin 1)
- IFNA21 (interferon alpha 21)
- MT3 (metallothionein 3)
- SEC14L1 (SEC14 like lipid binding 1)
- CEL (carboxyl ester lipase)
- RNF40 (ring finger protein 40)
- PSIP1 (PC4 and SRSF1 interacting protein 1)
- KRT6A (keratin 6A)
- EIF3G (eukaryotic translation initiation factor 3 subunit G)
- ZNF143 (zinc finger protein 143)
- MHW1 (Mental health wellness 1)
- SLC11A2 (solute carrier family 11 member 2)
- EHD1 (EH domain containing 1)
- LHFPL2 (LHFPL tetraspan subfamily member 2)
- LAMTOR3 (late endosomal/lysosomal adaptor, MAPK and MTOR activator 3)
- KRT19 (keratin 19)
- TRX-CAT2-1 (tRNA-iMet (anticodon CAT) 2-1)
- CUL4A (cullin 4A)
- DEGS1 (delta 4-desaturase, sphingolipid 1)
- DICER1 (dicer 1, ribonuclease III)
- RPS15A (ribosomal protein S15a)
- ARHGEF6 (Rac/Cdc42 guanine nucleotide exchange factor 6)
- FLI1 (Fli-1 proto-oncogene, ETS transcription factor)
- EPHX1 (epoxide hydrolase 1)
- PRG2 (proteoglycan 2, pro eosinophil major basic protein)
- DDB1 (damage specific DNA binding protein 1)
- USF2 (upstream transcription factor 2, c-fos interacting)
- GAS2L1 (growth arrest specific 2 like 1)
- CASP5 (caspase 5)
- ZBTB24 (zinc finger and BTB domain containing 24)
- SHMT2 (serine hydroxymethyltransferase 2)
- TOMM20 (translocase of outer mitochondrial membrane 20)
- TNFSF13 (TNF superfamily member 13)
- RNY3 (RNA, Ro60-associated Y3)
- PREP (prolyl endopeptidase)
- VPS4B (vacuolar protein sorting 4 homolog B)
- NDUFB6 (NADH:ubiquinone oxidoreductase subunit B6)
- FLT4 (fms related receptor tyrosine kinase 4)
- VHL (von Hippel-Lindau tumor suppressor)
- KEAP1 (kelch like ECH associated protein 1)

Chromatin Immunoprecipitation, PMID 11756653 (3):
MDM2, BAX, BBC3

Chromatin Immunoprecipitation, PMID 12360408 (1):
IER3

Chromatin Immunoprecipitation, PMID 12944906 (1):
- DUSP5 (dual specificity phosphatase 5)

Chromatin Immunoprecipitation, PMID 14688482 (1):
CASP10

Chromatin Immunoprecipitation, PMID 15153330 (1):
KAT2B

Chromatin Immunoprecipitation, PMID 15273740 (1):
AIFM2

Chromatin Immunoprecipitation, PMID 15289308 (1):
- TNFRSF10A (TNF receptor superfamily member 10a)

Chromatin Immunoprecipitation, PMID 15908423 (1):
TP53

Chromatin Immunoprecipitation, PMID 16230375 (1):
TNFRSF10D

Chromatin Immunoprecipitation, PMID 16895524 (1):
- HNF4A (hepatocyte nuclear factor 4 alpha)

Chromatin Immunoprecipitation, PMID 17404570 (2):
- SFN (stratifin)
- CLDN20 (claudin 20)

Chromatin Immunoprecipitation, PMID 17593032 (1):
HAMP

Chromatin Immunoprecipitation, PMID 17699779 (1):
- BIRC5 (baculoviral IAP repeat containing 5)

Chromatin Immunoprecipitation, PMID 18084622 (1):
- AR (androgen receptor)

Chromatin Immunoprecipitation, PMID 18208837 (1):
- APEX1 (apurinic/apyrimidinic endodeoxyribonuclease 1)

Chromatin Immunoprecipitation, PMID 18291097 (1):
- PSRC1 (proline and serine rich coiled-coil 1)

Chromatin Immunoprecipitation, PMID 18418052 (1):
CCN3

Chromatin Immunoprecipitation, PMID 19120688 (1):
DUSP11

Chromatin Immunoprecipitation, PMID 19141643 (1):
- EPCAM (epithelial cell adhesion molecule)

Chromatin Immunoprecipitation, PMID 19472297 (1):
- MVP (major vault protein)

Chromatin Immunoprecipitation, PMID 19861536 (6):
- ADA (adenosine deaminase)
- CCND3 (cyclin D3)
- CDC25C (cell division cycle 25C)
- CDK1 (cyclin dependent kinase 1)
- FASN (fatty acid synthase)
- POLD2 (DNA polymerase delta 2, accessory subunit)

Chromatin Immunoprecipitation, PMID 21242964 (1):
CDC25B

Chromatin Immunoprecipitation, PMID 21348943 (1):
ANXA4

Chromatin Immunoprecipitation, PMID 21364923 (1):
RASSF1

CpG Chromatin Immunoprecipitation, PMID 16980608 (40):
KBTBD7, REXO4, VPS13B, H3C1, ARL17A, TOR1AIP1, CTDSPL2, TRDMT1, ASCC3, PCNA, CDCA8, HNRNPR, JAG2, GPHRB, COX7A2L, REV3L, RACK1, TMEM33, GPX1, GGH, CRTC3, ATF7, MGA, HNRNPUL1, ATOSB,
H2BC11, SYVN1, ZSCAN25, UBA3, SCFD2, RPH3AL, PTP4A2, ZFP37, MRPL27, EIF3B, MYC, ZNF215, ITFG1, TAF1L, ZNF611

Dnase I Footprinting, PMID 18505928 (1):
GSTP1

Electrophoretic Mobility Shift Assay, PMID 10618379 (1):
GDF15

Electrophoretic Mobility Shift Assay, PMID 11278253 (1):
- CASP1 (caspase 1)

Electrophoretic Mobility Shift Assay, PMID 11988847 (1):
CCNK

Electrophoretic Mobility Shift Assay, PMID 12372430 (1):
ATF3

Electrophoretic Mobility Shift Assay, PMID 12374798 (1):
MUC2

Electrophoretic Mobility Shift Assay, PMID 15611668 (1):
- DUSP1 (dual specificity phosphatase 1)

Electrophoretic Mobility Shift Assay, PMID 15684612 (1):
- GPNMB (glycoprotein nmb)

Electrophoretic Mobility Shift Assay, PMID 16061257 (1):
TCEAL1

Electrophoretic Mobility Shift Assay, PMID 16293709 (1):
OGG1

Electrophoretic Mobility Shift Assay, PMID 17878219 (1):
- CDKN1A (cyclin dependent kinase inhibitor 1A)

Electrophoretic Mobility Shift Assay, PMID 18697203 (1):
- PDGFRB (platelet derived growth factor receptor beta)

Electrophoretic Mobility Shift Assay, PMID 18974396 (1):
IFI16

Electrophoretic Mobility Shift Assay, PMID 8119988 (1):
RB1

Electrophoretic Mobility Shift Assay, PMID 8630028 (1):
- MSH2 (mutS homolog 2)

Electrophoretic Mobility Shift Assay, PMID 9063748 (1):
FANCC

Electrophoretic Mobility Shift Assay, PMID 9343394 (1):
MMP2

Electrophoretic Mobility Shift Assay, PMID 9736732 (1):
- CD82 (CD82 molecule)
